Reaction: H2O + 2-Deoxy-D-glucose 6-phosphate <-> Phosphate + 2-Deoxy-D-glucose (SABIO-RK)
KEGG Reaction: R02587
MetaNetX Reaction: MNXR152590
Rhea Reaction: 22238
MetaCyc Reaction: 3.1.3.68-RXN

Lactococcus lactis subsp. lactis: acid phosphatase (EC 3.1.3.2). Source: Intracellular hexose-6-phosphate:phosphohydrolase from Streptococcus lactis: purification, properties, and function (PMID 6311807).
  - H2O + 2-Deoxy-D-glucose 6-phosphate => 2-Deoxy-D-glucose + Phosphate; cofactor Mg2+; specific enz. activity 3.333e-07 katal g^-1, concentration(2-Deoxy-D-glucose 6-phosphate) 0.005 M
  - H2O + 2-Deoxy-D-glucose 6-phosphate => 2-Deoxy-D-glucose + Phosphate; cofactor Mg2+; rate law Michaelis-Menten; pH 6, 37 °C; Km(2-Deoxy-D-glucose 6-phosphate) 0.011 M, Vmax 0.00035 mol s^-1 g^-1, concentration(Mg2+) 0.025 M, concentration(2-Deoxy-D-glucose 6-phosphate) 0 to 0.05 M
Rattus norvegicus: hexokinase (EC 2.7.1.1). Source: Measurement and modeling of glucose-6-phosphatase in pancreatic islets (PMID 9142893).
  - 2-Deoxy-D-glucose + Phosphate => 2-Deoxy-D-glucose 6-phosphate + H2O; tissue pancreatic islet; Vmax 8.333e-10 ± 1.5e-10 mol s^-1 g^-1
  - Phosphate + 2-Deoxy-D-glucose => H2O + 2-Deoxy-D-glucose 6-phosphate; tissue pancreatic islet; Vmax 8.667e-10 ± 1.5e-10 mol s^-1 g^-1
Rattus norvegicus: glucokinase (EC 2.7.1.2). Source: Measurement and modeling of glucose-6-phosphatase in pancreatic islets (PMID 9142893).
  - Phosphate + 2-Deoxy-D-glucose => 2-Deoxy-D-glucose 6-phosphate + H2O; tissue pancreatic beta cell; Vmax 1.167e-08 ± 2.167e-08 mol s^-1 g^-1
  - Phosphate + 2-Deoxy-D-glucose => H2O + 2-Deoxy-D-glucose 6-phosphate; tissue pancreatic beta cell; Vmax 1.15e-08 ± 1.3e-08 mol s^-1 g^-1
Rattus norvegicus: glucose-6-phosphatase (EC 3.1.3.9). Source: Measurement and modeling of glucose-6-phosphatase in pancreatic islets (PMID 9142893).
  - H2O + 2-Deoxy-D-glucose 6-phosphate => Phosphate + 2-Deoxy-D-glucose; tissue pancreatic beta cell; pH 6.8, 37 °C; Vmax 2.167e-09 ± 1.833e-10 mol s^-1 g^-1, Km(2-Deoxy-D-glucose 6-phosphate) 0.01 M
  - 2-Deoxy-D-glucose 6-phosphate + H2O => 2-Deoxy-D-glucose + Phosphate; tissue pancreatic beta cell; pH 6.8, 37 °C; Vmax 6.5e-10 ± 5e-11 mol s^-1 g^-1, Km(2-Deoxy-D-glucose 6-phosphate) 0.002 M
  - H2O + 2-Deoxy-D-glucose 6-phosphate => 2-Deoxy-D-glucose + Phosphate; tissue liver; specific enz. activity 3.167e-08 ± 6.667e-09 mol s^-1 g^-1, specific enz. activity 2.667e-09 ± 5e-10 mol s^-1 g^-1, concentration(2-Deoxy-D-glucose 6-phosphate) 0 to 0.02 M
  - H2O + 2-Deoxy-D-glucose 6-phosphate => Phosphate + 2-Deoxy-D-glucose; tissue pancreatic islet; pH 6.8, 37 °C; specific enz. activity 5.167e-09 ± 2.167e-09 mol s^-1 g^-1, Vmax 4.333e-08 ± 8.667e-09 katal g^-1, concentration(2-Deoxy-D-glucose 6-phosphate) 0 to 0.02 M, Km(2-Deoxy-D-glucose 6-phosphate) 0.0159 ± 0.0049 M